Integrative Mechanisms of Reactive Sulfur Species (RSS) in Signaling, Redox Regulation, and Mitochondrial Bioenergetics
Next-Generation Redox Mediators: Itaconate, Nitro-Fatty Acids, Reactive Sulfur Species and Succinate as Emerging Switches in Predictive Redox Medicine. Luca Gammeri, et al. Antioxidants (Basel). 2026 Apr;15(4). PMC13138660, F5

Integrative Mechanisms of Reactive Sulfur Species (RSS) in Signaling, Redox Regulation, and Mitochondrial Bioenergetics. (A) Endogenous H2S and the RSS pool are generated via the enzymatic actions of cystathionine γ-lyase (CSE), cystathionine β-synthase (CBS), and 3-mercaptopyruvate sulfurtransferase (3-MST) on cysteine and homocysteine. These sulfur species interact synergistically with nitric oxide (NO) and carbon monoxide (CO), forming S–N hybrids that collectively modulate crucial processes in vascular homeostasis, such as vasodilation, angiogenesis, and inflammation resolution. (B) RSS mediate signaling primarily through protein persulfidation, a protective post-translational modification converting cysteine thiols (Cys-SH) to persulfides (Cys-SSH). This modification preserves catalytic competence and prevents irreversible oxidation. Key modulatory targets include Keap1 (triggering Nrf2 nuclear translocation and antioxidant gene expression), GAPDH (regulating metabolism), and NLRP3 (inhibiting inflammatory pathways), resulting in enhanced cellular redox resilience. (C) H2S exerts a dual effect on mitochondrial function. Physiologically, it is oxidized by sulfide-quinone reductase (SQR), donating electrons to the electron transport chain (ETC) to sustain ATP production. Conversely, supraphysiological H2S levels inhibit Complex IV (cytochrome c oxidase), inducing reductive stress and driving metabolic reprogramming toward aerobic glycolysis and reductive carboxylation. This unique mechanism highlights H2S-based strategies as potential therapeutic avenues for bypassing defective subunits in Primary Mitochondrial Diseases

Possible Homo sapiens genes, matched automatically to the figure's text: CBS, GAPDH, NLRP3
